Glycerophospholipid metabolism in Arabidopsis thaliana
Subsystem of OptFlux repository model AraGEM, a genome-scale metabolic model of Arabidopsis thaliana. It holds 28 reactions and 23 genes.

1. glycerophosphoryl diester phosphodiesterase family protein, EC 3.1.4.2
   sn-glycero-3-Phosphocholine + H2O_c => Choline + sn-Glycerol 3-phosphate  (cytosol)

2. ATP:choline phosphotransferase, EC 2.7.1.32
   ATP_c + Choline <=> ADP_c + Choline phosphate  (cytosol)

3. CTP:choline-phosphate cytidylyltransferase, EC 2.7.7.15
   CTP_c + Choline phosphate => Pyrophosphate_c + CDP-choline  (cytosol)
   Genes: CCT1

4. diacylglycerol cholinephosphotransferase, EC 2.7.8.2
   CDP-choline + 1,2-Diacyl-sn-glycerol => CMP + Phosphatidylcholine  (cytosol)

5. phospholipase D alpha 2 / PLD alpha 2 (PLDALPHA2) (PLD2) / choline phosphatase 2, EC 3.1.4.4
   Phosphatidylcholine + H2O_c => Phosphatidate + Choline  (cytosol)
   Genes: PLDEPSILON or PLDBETA1 or PLDP2 or PLDALPHA1 or PLDGAMMA3 or PLDGAMMA1 or PLDALPHA3

6. phosphatidate cytidylyltransferase / CDP-diglyceride synthetase (CDS1), EC 2.7.7.41
   CTP_c + Phosphatidate => Pyrophosphate_c + CDP-diacylglycerol  (cytosol)
   Genes: CDS1 or AT4G26770

7. phosphatidylglycerolphosphate synthase (PGS1), EC 2.7.8.5
   CDP-diacylglycerol + sn-Glycerol 3-phosphate => CMP + Phosphatidylglycerophosphate  (cytosol)
   Genes: PGP1 or PGPS2

8. Phosphatidylglycerophosphate phosphohydrolase, EC 3.1.3.27
   Phosphatidylglycerophosphate + H2O_c <=> Phosphatidylglycerol + Orthophosphate_c  (cytosol)

9. phosphatidate phosphatase, EC 3.1.3.4
   Phosphatidate + H2O_c <=> 1,2-Diacyl-sn-glycerol + Orthophosphate_c  (cytosol)

10. aminoalcoholphosphotransferase (AAPT1), EC 2.7.8.1
   CDP-ethanolamine + 1,2-Diacyl-sn-glycerol => CMP + Phosphatidylethanolamine  (cytosol)
   Genes: AAPT1

11. phospholipase D alpha 2 / PLD alpha 2 (PLDALPHA2) (PLD2) / choline phosphatase 2, EC 3.1.4.4
   Phosphatidylethanolamine + H2O_c => Ethanolamine + Phosphatidate  (cytosol)
   Genes: PLDEPSILON or PLDBETA1 or PLDP2 or PLDALPHA1 or PLDGAMMA3 or PLDGAMMA1 or PLDALPHA3

12. ATP:ethanolamine O-phosphotransferase, EC 2.7.1.82
   ATP_c + Ethanolamine => ADP_c + Ethanolamine phosphate  (cytosol)

13. phosphoethanolamine N-methyltransferase 2, putative (NMT2), EC 2.1.1.103
   S-Adenosyl-L-methionine + Ethanolamine phosphate => S-Adenosyl-L-homocysteine + N-Methylethanolamine phosphate  (cytosol)

14. phosphoethanolamine N-methyltransferase 2, putative (NMT2), EC 2.1.1.103
   S-Adenosyl-L-methionine + N-Methylethanolamine phosphate => S-Adenosyl-L-homocysteine + Phosphodimethylethanolamine  (cytosol)

15. phosphoethanolamine N-methyltransferase 2, putative (NMT2), EC 2.1.1.103
   S-Adenosyl-L-methionine + Phosphodimethylethanolamine => S-Adenosyl-L-homocysteine + Choline phosphate  (cytosol)

16. ethanolamine-phosphate cytidylyltransferase, putative / phosphorylethanolamine transferase, putative / CTP:phosphoethanolamine cytidylyltransferase, putative, EC 2.7.7.14
   CTP_c + Ethanolamine phosphate => Pyrophosphate_c + CDP-ethanolamine  (cytosol)
   Genes: PECT1

17. phosphatidyl serine synthase family protein
   Phosphatidylethanolamine + L-Serine_c => Phosphatidylserine + Ethanolamine  (cytosol)

18. phosphatidylserine decarboxylase, EC 4.1.1.65
   Phosphatidylserine => Phosphatidylethanolamine + CO2_c  (cytosol)
   Genes: PSD1

19. diacylglycerol kinase (ATDGK1), EC 2.7.1.107
   ATP_c + 1,2-Diacyl-sn-glycerol => ADP_c + Phosphatidate  (cytosol)
   Genes: DGK1 or DGK2

20. CDP-diacylglycerol--inositol 3-phosphatidyltransferase / phosphatidylinositol synthase (PIS1), EC 2.7.8.11
   CDP-diacylglycerol + myo-Inositol => CMP + 1-Phosphatidyl-D-myo-inositol  (cytosol)
   Genes: PIS1 or PIS2

21. phosphatidylserine synthase 1, EC 2.7.8.-
   Phosphatidylcholine + L-Serine_c => Phosphatidylserine + Choline  (cytosol)

22. dihydroxyacetone 3-phosphate reductase (dhaprd), EC 1.1.1.94
   sn-Glycerol 3-phosphate + NAD+ <=> Glycerone phosphate_c + NADH + H+_c  (cytosol)

23. glycerol-3-phosphate dehydrogenase, putative, EC 1.1.99.5
   sn-Glycerol 3-phosphate + FAD <=> Glycerone phosphate_c + FADH2  (cytosol)
   Genes: SDP6

24. short-chain dehydrogenase/reductase family protein, EC 1.1.1.101
   Acylglycerone phosphate + NADPH + H+_c => 1-Acyl-sn-glycerol 3-phosphate + NADP+  (cytosol)
   Genes: AT5G10050

25. phospholipid/glycerol acyltransferase family protein, EC 2.3.1.51
   1-Acyl-sn-glycerol 3-phosphate + Acyl-CoA => Phosphatidate + CoA_c  (cytosol)
   Genes: ATS2

26. glycerol-3-phosphate acyltransferase, chloroplast (ATS1), EC 2.3.1.15
   sn-Glycerol 3-phosphate + Acyl-CoA => 1-Acyl-sn-glycerol 3-phosphate + CoA_c  (cytosol)

27. branched chain alpha-keto acid dehydrogenase E2 subunit (din3), EC 2.3.1.-
   sn-Glycerol 3-phosphate + Acyl-CoA => 2-Acyl-sn-glycerol 3-phosphate + CoA_c  (cytosol)
   Genes: CTF7

28. glycerophosphoryl diester phosphodiesterase family protein, EC 3.1.4.2
   sn-glycero-3-Phosphoethanolamine + H2O_c => Ethanolamine + sn-Glycerol 3-phosphate  (cytosol)

Genes: SDP6, PLDEPSILON, PLDBETA1, PLDP2, PLDALPHA1, PLDGAMMA3, PLDGAMMA1, PLDALPHA3, CDS1, AT4G26770, PGP1, PGPS2, PIS1, PIS2, PECT1, PSD1, AAPT1, DGK1, DGK2, ATS2, AT5G10050, CTF7, CCT1